Organism: Bacillus subtilis 168
Source: SubtiWiki functional category

Genes and their functions:
- nasA (BSU_03330): nitrate uptake
   product: nitrate transporter
   localization: cell membrane (according to UniProt)
- nasB (BSU_03320): utilization of nitrate
   product: nitrate reductase (electron transfer subunit)
   cofactors: FAD [PMID 11289299]
- nasC (BSU_03310): utilization of nitrate
   product: nitrate reductase (catalytic subunit)
   cofactors: MoCo  [PMID 11289299]; Fe-S cluster  [PMID 11289299]
- nasD (BSU_03300): utilization of nitrite as nitrogen source
   product: assimilatory nitrite reductase (subunit)
   EC: 1.7.1.4
   reaction: 2 H2O + 3 NADP+ + NH4+ => 5 H+ + 3 NADPH + nitrite (according to UniProt); 2 H2O + 3 NAD+ + NH4+ => 5 H+ + 3 NADH + nitrite (according to UniProt)
   cofactors: Fe-S cluster [PMID 11289299]; FAD [PMID 11289299]
- nasE (BSU_03290): utilization of nitrite as nitrogen source
   product: assimilatory nitrite reductase (subunit)
   EC: 1.7.1.4
   reaction: 2 H2O + 3 NADP+ + NH4+ => 5 H+ + 3 NADPH + nitrite (according to UniProt); 2 H2O + 3 NAD+ + NH4+ => 5 H+ + 3 NADH + nitrite (according to UniProt)
   cofactors: NAD [PMID 11289299]; FeS cluster [PMID 29292548]
   localization: cytoplasm (according to Swiss-Prot)
- nasF (BSU_03280): nitrate respiration
   product: uroporphyrinogen methyltransferase
   EC: 2.1.1.107
   reaction: 2 S-adenosyl-L-methionine + uroporphyrinogen III => H+ + precorrin-2 + 2 S-adenosyl-L-homocysteine (according to UniProt)

This is the category Utilization of nitrate/ nitrite

Parent categories: Metabolism > Amino acid/ nitrogen metabolism > Utilization of nitrogen sources other than amino acids
